Preliminary model of ILK1’s roles during stress
The Raf-like Kinase ILK1 and the High Affinity K+ Transporter HAK5 Are Required for Innate Immunity and Abiotic Stress Response. Elizabeth K. Brauer, et al. Plant Physiol. 2016 Jun;171(2):1470-1484. PMC4902592, F11

Preliminary model of ILK1’s roles during stress. A, A model of possible signaling-related functions of ILK1 in -triggered innate immunity. After flg22 recognition by BAK1-FLS2, Ca2+ influxes trigger anion export, which depolarizes the membrane and induces K+ efflux. Calcium sensors such as CML9 may modulate ILK1 kinase activity that phosphorylates HAK5 or other signaling molecules to activate an unknown signaling pathway. This pathway, which may involve K+-sensing to repress early MPK3/MPK6 signaling, has a net positive effect on plant innate immunity and regulates growth in response to . Flg22-triggered membrane depolarization involves rapid activation of several unknown channels, which may include GLR3.3 and are influenced by HAK5 and ILK1 in a kinase-independent manner. B, A model of proposed ILK1 roles in potassium transport for plant responses to abiotic stress. During osmotic stress and limited K+ supply, ILK1 and CML9 promote HAK5 maturation and transport to the membrane. Low intracellular K+ concentrations lead to accumulation of intracellular Ca2+ and signaling through CML9/ILK1 or CBLs/CIPK23, which activate HAK5.
